MNXR157487: L-galactono-1,4-lactone transport between mito and cytosol

Reaction: L-Galactono-1,4-lactone (MNXM1092988) [side 1] = L-Galactono-1,4-lactone (MNXM1092988) [side 2]
Mass and charge balanced. Transport between compartments.
Compounds:
- L-Galactono-1,4-lactone (MNXM1092988; biggM:gal14lac)

The same reaction in each source database:
- BiGG G14LACt_m (L-galactono-1,4-lactone transport between mito and cytosol): L-Galactono-1,4-lactone [mitochondrion] = L-Galactono-1,4-lactone [cytosol]
